Organism: Yersinia pseudotuberculosis serotype O:3 (strain YPIII)

Member: Elongation factor P, gene efp (YPK_3818), UniProt B1JMQ7
  Location: Cytoplasm
  Function: Involved in peptide bond synthesis. Alleviates ribosome stalling that occurs when 3 or more consecutive Pro residues or the sequence PPG is present in a protein, possibly by augmenting the peptidyl transferase activity of the ribosome. Modification of Lys-34 is required for alleviation.
  Evidence for the pathway: by sequence model
Member: Elongation factor protein EfpL, gene efpL (YPK_2777), UniProt B1JS27
  Location: Cytoplasm
  Function: Involved in peptide bond synthesis. Alleviates ribosome stalling at di-proline-containing sequences; in rare cases stalled nascent peptides lacking di-Pro can also be rescued.
  Evidence for the pathway: by sequence model

Pathway: polypeptide chain elongation (protein biosynthesis) in Yersinia pseudotuberculosis serotype O:3 (strain YPIII).
